# Cas1-Cas2 complex
Organism: Escherichia coli K-12
Complex Portal accession: CPX-996
Also called: Cas1 - Cas2 integrase complex
Assembly: Heterohexamer

CRISPR (clustered regularly interspaced short palindromic repeat), is an adaptive immune system that provides protection against mobile genetic elements (viruses, transposable elements and conjugative plasmids). The system memorizes previous infections by integrating short sequences of invading genomes (spacers) into the CRISPR locus. The spacers, interspaced with repeats, are expressed as small guide CRISPR RNAs (crRNAs) that are employed by Cas proteins to target invaders sequence-specifically upon a reoccurring infection. The Cas1-Cas 2 complex is essential for the incorporation of 33-bp long sequence-variable foreign DNA protospacers into the host CRISPR locus. CRISPR transcripts generated from the loci assemble with Cas proteins to detect and cleave foreign nucleic acids bearing sequence complementarity to the spacer segment. Cas1 is the probable nuclease that catalyzes the integration reaction, whilst Cas2 may provide a structural scaffold and stimulate the catalytic activity of Cas1

Properties: The complex contains a pair of Cas1 dimers sandwiching one Cas2 dimer. Protospacer DNA binding triggers large structural rearrangements in Cas1-Cas2. The protospacer spans the central Cas2 dimer and terminates within individual Cas1 subunits on each end of the complex. Molecular weight 78.1kDa.

Gene Ontology: DNA binding (GO:0003677); maintenance of CRISPR repeat elements (GO:0043571); CRISPR-cas system (GO:0099048); endonuclease activity (GO:0004519)

Components:
1. magnesium(2+) (CHEBI:18420), 4 copies
2. ygbF (CRISPR-associated endoribonuclease Cas2, UniProt P45956), 2 copies
3. ygbT (CRISPR-associated endonuclease Cas1, UniProt Q46896), 4 copies

EC: 3.1.-.-
PDB structures: 5dqt, 4p6i, 4qdl, 5dlj, 5dqz, 5ds4, 5ds5, 5ds6, 5dqu
Evidence: physical interaction evidence used in manual assertion (ECO:0000353)
References: PMID 27672148, PMID 26503043, PMID 26478180